Phosphatidylethanolamine biosynthesis in Histophilus somni (strain 129Pt) (Haemophilus somnus)

Class: Phospholipid metabolism

Sub-pathway: phosphatidylethanolamine from CDP-diacylglycerol
Step 2 of 2: Phosphatidylserine decarboxylase proenzyme, gene psd (HS_1300), UniProt Q0I4T3, EC 4.1.1.65
  a 1,2-diacyl-sn-glycero-3-phospho-L-serine + H(+) = a 1,2-diacyl-sn-glycero-3-phosphoethanolamine + CO2 [RHEA:20828]
  Cofactors: pyruvate
  Location: Cell membrane; Peripheral membrane protein
  Evidence for the pathway: by sequence model
